Organism: Bacillus pumilus (strain SAFR-032)

Member: Formate--tetrahydrofolate ligase, gene fhs (BPUM_1926), UniProt A8FEC9, EC 6.3.4.3
  (6S)-5,6,7,8-tetrahydrofolate + formate + ATP = (6R)-10-formyltetrahydrofolate + ADP + phosphate [RHEA:20221]
  Evidence for the pathway: by sequence model
Member: Bifunctional protein FolD, gene folD (BPUM_2163), UniProt A8FF15, EC 1.5.1.5, 3.5.4.9
  (6R)-5,10-methylene-5,6,7,8-tetrahydrofolate + NADP(+) = (6R)-5,10-methenyltetrahydrofolate + NADPH [RHEA:22812]
  (6R)-5,10-methenyltetrahydrofolate + H2O = (6R)-10-formyltetrahydrofolate + H(+) [RHEA:23700]
  Function: Catalyzes the oxidation of 5,10-methylenetetrahydrofolate to 5,10-methenyltetrahydrofolate and then the hydrolysis of 5,10-methenyltetrahydrofolate to 10-formyltetrahydrofolate.
  Evidence for the pathway: by sequence model
Member: Serine hydroxymethyltransferase, gene glyA (BPUM_3335), UniProt A8FIC1, EC 2.1.2.1
  (6R)-5,10-methylene-5,6,7,8-tetrahydrofolate + glycine + H2O = (6S)-5,6,7,8-tetrahydrofolate + L-serine [RHEA:15481]
  Cofactors: pyridoxal 5'-phosphate
  Location: Cytoplasm
  Evidence for the pathway: by sequence model

Pathway: tetrahydrofolate interconversion (one-carbon metabolism) in Bacillus pumilus (strain SAFR-032).
